A drug

Properties
* Formula: C6482H10004N1712O2024S44
* Exact mass: 145620.0226
* Mol weight: 145709.98
* Type: Peptide Monoclonal antibody
* Sequence: (Heavy chain) QVQLVQSGAE VAKPGASVKM SCKASGYTFT NYWIHWVKQR PGQGLEWIGY INPNTGYNDY NQKFKDKATL TADKSSSTVY MQLSSLTSED TAVYYCARGG QLGLRRAMDY WGQGTLVTVS SASTKGPSVF PLAPSSKSTS GGTAALGCLV KDYFPEPVTV SWNSGALTSG VHTFPAVLQS SGLYSLSSVV TVPSSSLGTQ TYICNVNHKP SNTKVDKKVE PKSCDKTHTC PPCPAPELLG GPSVFLFPPK PKDTLMISRT PEVTCVVVDV SHEDPEVKFN WYVDGVEVHN AKTKPREEQY ASTYRVVSVL TVLHQDWLNG KEYKCKVSNK ALPAPIEKTI SKAKGQPREP QVYTLPPSRD ELTKNQVSLT CLVKGFYPSD IAVEWESNGQ PENNYKTTPP VLDSDGSFFL YSKLTVDKSR WQQGNVFSCS VMHEALHNHY TQKSLSLSPG K (Light chain) DVQITQSPSY LSASPGDTIT ITCRASKSIS KYLAWYQDKP GKTNKLLIYS GSTLQSGIPS RFSGSGSGTE FTLTISSLQP DDFAMYYCQQ HDEYPWTFGQ GTKLEIKRTV AAPSVFIFPP SDEQLKSGTA SVVCLLNNFY PREAKVQWKV DNALQSGNSQ ESVTEQDSKD STYSLSSTLT LSKADYEKHK VYACEVTHQG LSSPVTKSFN RGEC (Disulfide bridge: H22-H96, H148-H204, H224-L214, H230-H'230, H233-H'233, H265-H325, H371-H429, H'22-H'96, H'148-H'204, H'224-L'214, H'265-H'325, H'371-H'429, L23-L88, L134-L194, L'23-L'88, L'134-L'194)

Efficacy
* Anti complement factor B antibody

Targets
* CFB

Pathways of the targets
* Complement and coagulation cascades (hsa04610)

The drug described above: Ruxoprubart (USAN)
KEGG drug D12857

Classification
* Target-based classification of drugs > Peptidases and inhibitors > Serine peptidases > Chymotrypsin family > CFB

Comment
* Treatment of complement mediated diseases

Cross-references
* CAS: 2842046-67-5
* PubChem: 497621270
